2,3-Dihydroxycarbamazepine
KEGG compound C16603

[Properties]
  Formula: C15H12N2O3
  Exact mass: 268.0848
  Mol weight: 268.27

[Reactions]
  3-Hydroxycarbamazepine <=> 2,3-Dihydroxycarbamazepine (R08315)
  2,3-Dihydroxycarbamazepine <=> Carbamazepine-o-quinone (R08316)
  2-Hydroxycarbamazepine <=> 2,3-Dihydroxycarbamazepine (R08320)

[Pathways]
  Drug metabolism - cytochrome P450 (map00982)

[Cross-references]
  PubChem: 51090929
  ChEBI: 80598
  NIKKAJI: J2.804.057A
